A compound

[Properties]
  Formula: C20H28O3
  Exact mass: 316.2038
  Mol weight: 316.43

[Classification]
  Phytochemical compounds > Terpenoids > Sesquiterpenoids (C15) > Others

This compound is Petasin.
KEGG compound C09706

[Cross-references]
  CAS: 26577-85-5
  PubChem: 11895
  KNApSAcK: C00003169
  NIKKAJI: J40.395D
